OptFlux repository model iCyc792: Lysine biosynthesis
Organism: an organism that the file does not name
9 reactions and 8 genes.
The model file names no subsystems; reactions are grouped by the subsystem or pathway that their identifiers have in BiGG, VMH, KEGG or MetaCyc, so a group may be only a fragment of its pathway.

1. 2,3,4,5-Tetrahydrodipicolinate:NAD+ oxidoreductase (rxn02928), EC 1.3.1.26
   NADH + H+ + Dihydrodipicolinate => NAD + tetrahydrodipicolinate  (cytosol)
   Genes: PCC7424_0311

2. LL-2,6-diaminoheptanedioate:2-oxoglutarate aminotransferase (rxn07441), EC 2.6.1.83
   2-Oxoglutarate + LL-2,6-Diaminopimelate <=> L-Glutamate + H2O + H+ + tetrahydrodipicolinate  (cytosol)
   Genes: PCC7424_4059

3. 2,3,4,5-Tetrahydrodipicolinate:NADP+ oxidoreductase (rxn02929), EC 1.3.1.26
   H+ + NADPH + Dihydrodipicolinate => NADP + tetrahydrodipicolinate  (cytosol)
   Genes: PCC7424_0311

4. 2-Hydroxybutane-1,2,4-tricarboxylate 2-oxoglutarate-lyase (rxn00202), EC 4.1.3.21
   2-Oxoglutarate + H2O + Acetyl-CoA => H+ + CoA + Homocitrate  (cytosol)
   Genes: PCC7424_2127

5. N-Succinyl-LL-2,6-diaminoheptanedioate amidohydrolase (rxn01973), EC 3.5.1.18
   H2O + N-Succinyl-L-2,6-diaminopimelate <=> Succinate + LL-2,6-Diaminopimelate  (cytosol)
   Genes: PCC7424_3557

6. LL-2,6-Diaminoheptanedioate 2-epimerase (rxn01974), EC 5.1.1.7
   LL-2,6-Diaminopimelate <=> meso-2,6-Diaminopimelate  (cytosol)
   Genes: PCC7424_5143

7. meso-2,6-Diaminoheptanedioate carboxy-lyase (rxn00313), EC 4.1.1.20
   H+ + meso-2,6-Diaminopimelate => CO2 + L-Lysine  (cytosol)
   Genes: PCC7424_0842

8. UDP-N-acetylmuramoyl-L-alanyl-D-glutamate:meso-2,6- (rxn02011), EC 6.3.2.13
   ATP + meso-2,6-Diaminopimelate + UDP-N-acetylmuramoyl-L-alanyl-D-glutamate => H+ + ADP + Phosphate + UDP-N-acetylmuramoyl-L-alanyl-D-gamma-glutamyl-meso-2-6-diaminopimelate  (cytosol)
   Genes: PCC7424_4221

9. UDP-N-acetylmuramoyl-L-alanyl-D-glutamyl-meso-2,6- (rxn03164), EC 6.3.2.15
   ATP + Ala-Ala + UDP-N-acetylmuramoyl-L-alanyl-D-gamma-glutamyl-meso-2-6-diaminopimelate => H+ + ADP + Phosphate + UDP-N-acetylmuramoyl-L-alanyl-D-glutamyl-6-carboxy-L-lysyl-D-alanyl- D-alanine  (cytosol)
   Genes: PCC7424_2000